MNXR158747: Acyl Coenzyme A:Cholesterol O-Acyltransferase

Reaction: (15Z)-tetracosenoyl-CoA (MNXM1103643) + cholesterol (MNXM726122) = CoA (MNXM727276) + Cholest-5-En-3Beta-Yl (15Z-Tetracosenoate) (MNXM744569)
Mass and charge balanced.
Compounds:
- (15Z)-tetracosenoyl-CoA (MNXM1103643; chebi:74128), C45H76N7O17P3S, charge -4, SMILES CCCCCCCC/C=C\CCCCCCCCCCCCCC(=O)SCCNC(=O)CCNC(=O)[C@H](O)C(C)(C)COP(=O)([O-])OP(=O)([O-])OC[C@H]1O[C@@H](N2C=NC3=C2N=CN=C3N)[C@H](O)[C@@H]1OP(=O)([O-])[O-]
- cholesterol (MNXM726122; chebi:16113), C27H46O, charge 0, SMILES CC(C)CCC[C@@H](C)[C@H]1CC[C@H]2[C@@H]3CC=C4C[C@@H](O)CC[C@]4(C)[C@H]3CC[C@]12C
- CoA (MNXM727276; chebi:57287), C21H32N7O16P3S, charge -4, SMILES CC(C)(COP(=O)([O-])OP(=O)([O-])OC[C@H]1O[C@@H](N2C=NC3=C2N=CN=C3N)[C@H](O)[C@@H]1OP(=O)([O-])[O-])[C@@H](O)C(=O)NCCC(=O)NCCS
- Cholest-5-En-3Beta-Yl (15Z-Tetracosenoate) (MNXM744569; biggM:M01465), C51H90O2, charge 0, SMILES CCCCCCCCCCCCCCCCCC/C=C\CCCC(=O)O[C@H]1CC[C@@]2(C)C(=CCC3C4CCC([C@H](C)CCCC(C)C)[C@@]4(C)CCC32)C1

The same reaction in each source database:
- BiGG HMR_3658 (Acyl Coenzyme A:Cholesterol O-Acyltransferase): Coenzyme A + Cholest-5-En-3Beta-Yl (15Z-Tetracosenoate) = Chsterol c + Nervonyl coenzyme A
